MNXR155545: Diacylglycerol acylhydrolase (16:0/22:6(4Z,7Z,10Z,13Z,16Z,19Z))

Reaction: 1,2-Diacyl-sn-glycerol(16:0/22:6(4Z,7Z,10Z,13Z,16Z,19Z)) + H2O = 1-monoacylglycerol (16:0) + (4Z,7Z,10Z,13Z,16Z,19Z)-docosahexaenoate
Not balanced or not checked.
Compounds:
- 1,2-Diacyl-sn-glycerol(16:0/22:6(4Z,7Z,10Z,13Z,16Z,19Z)) (MNXM1091518; biggM:12dgr160226n3)
- H2O (WATER; mnx:WATER), H2O, charge 0, SMILES [H]O[H]
- 1-monoacylglycerol (16:0) (MNXM147358; biggM:mag160)
- (4Z,7Z,10Z,13Z,16Z,19Z)-docosahexaenoate (MNXM7161; chebi:77016), C22H31O2, charge -1, SMILES CC/C=C\C/C=C\C/C=C\C/C=C\C/C=C\C/C=C\CCC(=O)[O-]

The same reaction in each source database:
- BiGG DAGAH_PALM_DHA_c (Diacylglycerol acylhydrolase (16:0/22:6(4Z,7Z,10Z,13Z,16Z,19Z))): H+ + Cervonic acid, C22:6 n-3 + 1-monoacylglycerol (16:0) = H2O H2O + 1,2-Diacyl-sn-glycerol(16:0/22:6(4Z,7Z,10Z,13Z,16Z,19Z))
